One subsystem of iSynCJ816, a genome-scale metabolic model of Synechocystis sp. PCC 6803: 3 reactions and 4 genes.
The model file names no subsystems; reactions are grouped by the subsystem or pathway that their identifiers have in BiGG, VMH, KEGG or MetaCyc, so a group may be only a fragment of its pathway.

- Dihydroxyacetone phosphate → Methylglyoxal + Phosphate in the cytosol. Methylglyoxal synthase (EC 4.2.3.3), encoded by mgsA.
- Reduced glutathione + Methylglyoxal ⇌ (R)-S-Lactoylglutathione in the cytosol. Lactoylglutathione lyase (EC 4.4.1.5), encoded by gloA.
- H2O + (R)-S-Lactoylglutathione → Reduced glutathione + H+ + D-Lactate in the cytosol. Hydroxyacylglutathione hydrolase (EC 3.1.2.6), encoded by gloB or SGL_RS08475.

Subsystem: Methylglyoxal Metabolism